Organism: Mucor circinelloides f. lusitanicus (Mucor racemosus var. lusitanicus)

Sub-pathway: geranylgeranyl diphosphate from farnesyl diphosphate and isopentenyl diphosphate
Step 1 of 1: Geranylgeranyl pyrophosphate synthase, gene carG, UniProt Q9P885, EC 2.5.1.-, 2.5.1.1, 2.5.1.29, 2.5.1.10
  isopentenyl diphosphate + dimethylallyl diphosphate = (2E)-geranyl diphosphate + diphosphate [RHEA:22408] PMID:12695851
  isopentenyl diphosphate + (2E)-geranyl diphosphate = (2E,6E)-farnesyl diphosphate + diphosphate [RHEA:19361] PMID:12695851
  isopentenyl diphosphate + (2E,6E)-farnesyl diphosphate = (2E,6E,10E)-geranylgeranyl diphosphate + diphosphate [RHEA:17653] PMID:12695851
  Cofactors: Mg(2+)
  Location: Cytoplasm
  Function: Catalyzes the trans-addition of the three molecules of IPP onto DMAPP to form geranylgeranyl pyrophosphate.
  Evidence for the pathway: experimental (PMID:12695851)

Pathway: geranylgeranyl diphosphate biosynthesis (isoprenoid biosynthesis) in Mucor circinelloides f. lusitanicus (Mucor racemosus var. lusitanicus).
